Translation in Escherichia coli BL21(DE3)
Subsystem of iB21_1397, a genome-scale metabolic model of Escherichia coli BL21(DE3). It holds 1 reaction and 1 gene.

- 2 H+ + Alpha-D-Ribose 5-phosphate + Uracil → H2O + Pseudouridine 5 phosphate C9H11N2O9P in the cytosol. Pseudouridylate synthase, encoded by rluD [B21_02448].